# Biosynthesis of enediyne antibiotics
KEGG reference pathway map01059
Class: Metabolism > Metabolism of terpenoids and polyketides

Enediyne natural products are potent antitumor antibiotics produced by a variety of Actinomycetes. Enediyne has a unique structure consisting of three building blocks: aromatic, sugar and enediyne core. The enediyne core contains two acetylenic groups conjugated to a double bond in a 9- or 10-membered ring, and it is synthesized by an iterative type I polyketide synthase and other tailoring proteins. The 10-membered enediyne such as calicheamicin also contains an allylic trisulfide group, which acts as a trigger for diradical formation. This diagram shows the biosynthesis of C-1027, maduropeptin, neocarzinostatin, kedarcidin and calicheamicin. Some aromatic moieties are synthesized via iterative type I polyketide synthases, and others are derived from chorismate and aromatic amino acids such as tyrosine and azatyrosine. Finally, the aromatic and sugar building blocks are attached to the enediyne core by acyltransferases, condensation enzymes and glucosyltransferases.

## Calicheamicin biosynthesis, calicheamicinone => calicheamicin (module M00833)
Step 1: Malonyl-CoA => Orsellinate-[acp]. Reaction R11412: Acetyl-CoA + 3 Malonyl-CoA + Acyl-carrier protein <=> Orsellinate-[acp] + 4 CoA + 3 CO2 + H2O [EC 2.3.1.-]. Catalysed by orsellinic acid synthase (calO5, K21254).
Step 2: Orsellinate-[acp] => 2-Methoxyorsellinate-[acp]. Reaction R11413: S-Adenosyl-L-methionine + Orsellinate-[acp] <=> S-Adenosyl-L-homocysteine + 2-Methoxyorsellinate-[acp] [EC 2.1.1.-]. Catalysed by orsellinic acid C2-O-methyltransferase (calO6, K21255).
Step 3: 2-Methoxyorsellinate-[acp] => 5-Iodo-2-methoxyorsellinate-[acp]. Reaction R11414: 2-Methoxyorsellinate-[acp] + Iodide <=> 5-Iodo-2-methoxyorsellinate-[acp]. Catalysed by flavin-dependent halogenase (calO3, K21256).
Step 4: Reaction R11415: 5-Iodo-2-methoxyorsellinate-[acp] <=> 3-Hydroxy-5-iodo-2-methoxyorsellinate-[acp] [EC 1.14.-.-]. Catalysed by orsellenic acid P450 oxidase (calO2, K21257).
Step 5: 3-Hydroxy-5-iodo-2-methoxyorsellinate-[acp] => 5-Iodo-2,3-dimethoxyorsellinate-[acp]. Reaction R11416: S-Adenosyl-L-methionine + 3-Hydroxy-5-iodo-2-methoxyorsellinate-[acp] <=> S-Adenosyl-L-homocysteine + 5-Iodo-2,3-dimethoxyorsellinate-[acp] [EC 2.1.1.-]. Catalysed by orsellinic acid C3-O-methyltransferase (calO1, K21258).
Step 6: New starting compound: Calicheamicinone <=> Calicheamicin T0. Reaction R11417: dTDP-4-hydroxyamino-4,6-dideoxy-alpha-D-glucose + Calicheamicinone <=> dTDP + Calicheamicin T0 [EC 2.4.1.-]. Catalysed by calicheamicinone 4-hydroxyamino-4,6-dideoxy-alpha-D-glucosyltransferase (calG3, K21259).
Step 7: Calicheamicin T0 <=> 4-Deoxy-4-thio-alpha-D-digitoxosyl-calicheamicin T0. Reaction R11418: dTDP-4-deoxy-4-thio-alpha-D-digitoxose + Calicheamicin T0 <=> dTDP + 4-Deoxy-4-thio-alpha-D-digitoxosyl-calicheamicin T0 [EC 2.4.1.-]. Catalysed by calicheamicin 4-deoxy-4-thio-alpha-D-digitoxosyltransferase (calG2, K21260).
Step 8: 4-Deoxy-4-thio-alpha-D-digitoxosyl-calicheamicin T0 + 5-Iodo-2,3-dimethoxyorsellinate-[acp] => Calicheamicin PsAg. Reaction R11419: 4-Deoxy-4-thio-alpha-D-digitoxosyl-calicheamicin T0 + 5-Iodo-2,3-dimethoxyorsellinate-[acp] <=> Calicheamicin PsAg + Acyl-carrier protein. Catalysed by acyltransferase (calO4, K21261).
Step 9: Calicheamicin PsAg <=> Calicheamicin alpha1(I). Reaction R11420: dTDP-4-ethylamino-3-O-methyl-2,4-dideoxy-L-threo-pentopyranose + Calicheamicin PsAg <=> dTDP + Calicheamicin alpha1(I) [EC 2.4.2.-]. Catalysed by calicheamicin aminopentosyltransferase (calG4, K21262).
Step 10: Calicheamicin alpha1(I) <=> Calicheamicin gamma(1)I. Reaction R11422: dTDP-3-O-methyl-beta-L-rhamnose + Calicheamicin alpha1(I) <=> dTDP + Calicheamicin gamma(1)I [EC 2.4.1.-]. Catalysed by calicheamicin 3'-O-methyl-rhamnosyltransferase (calG1, K21263).
Step 11: From the product of step 8: Calicheamicin PsAg <=> Calicheamicin alpha3(I). Reaction R11423: dTDP-3-O-methyl-beta-L-rhamnose + Calicheamicin PsAg <=> dTDP + Calicheamicin alpha3(I) [EC 2.4.1.-]. Catalysed by calicheamicin 3'-O-methyl-rhamnosyltransferase (calG1, K21263).
Step 12: Calicheamicin alpha3(I) <=> Calicheamicin gamma(1)I. Reaction R11421: dTDP-4-ethylamino-3-O-methyl-2,4-dideoxy-L-threo-pentopyranose + Calicheamicin alpha3(I) <=> dTDP + Calicheamicin gamma(1)I [EC 2.4.2.-]. Catalysed by calicheamicin aminopentosyltransferase (calG4, K21262).

## C-1027 benzoxazolinate moiety biosynthesis, chorismate => benzoxazolinyl-CoA (module M00826)
Step 1: Chorismate => 2-Amino-2-deoxyisochorismate. Reaction R08956: 2-Amino-2-deoxyisochorismate + L-Glutamate <=> Chorismate + L-Glutamine [EC 2.6.1.86]. Catalysed by 2-amino-4-deoxychorismate synthase (sgcD, K20159); 2-amino-4-deoxychorismate synthase, glutamine amidotransferase component (sgcD1, K21175).
Step 2: 2-Amino-2-deoxyisochorismate => 3-(1-Carboxyvinyloxy)anthranilate. Reaction R09559: 2-Amino-2-deoxyisochorismate + FMN <=> 3-(1-Carboxyvinyloxy)anthranilate + Reduced FMN [EC 1.3.8.16]. Catalysed by 2-amino-4-deoxychorismate dehydrogenase (sgcG, K20156).
Step 3: Reaction R11362: 3-(1-Carboxyvinyloxy)anthranilate <=> 3,4-Dihydro-2-methylene-3-oxo-2H-1,4-benzoxazine-5-carboxylate. Catalysed by benzoxazolinate moiety biosynthesis protein SgcD5 (sgcD5, K21176).
Step 4: Reaction R11363: 3,4-Dihydro-2-methylene-3-oxo-2H-1,4-benzoxazine-5-carboxylate <=> 3,4-Dihydro-7-hydroxy-2-methylene-3-oxo-2H-1,4-benzoxazine-5-carboxylate [EC 1.14.-.-]. Catalysed by cytochrome P450 hydroxylase (sgcD3, K21177).
Step 5: Reaction R11364: 3,4-Dihydro-7-hydroxy-2-methylene-3-oxo-2H-1,4-benzoxazine-5-carboxylate <=> 3,4-Dihydro-7-methoxy-2-methylene-3-oxo-2H-1,4-benzoxazine-5-carboxylic acid [EC 2.1.1.-]. Catalysed by O-methyltransferase (sgcD4, K21178).
Step 6: Reaction R11365: 3,4-Dihydro-7-methoxy-2-methylene-3-oxo-2H-1,4-benzoxazine-5-carboxylic acid <=> 3,4-Dihydro-7-methoxy-2-methylene-3-oxo-2H-1,4-benzoxazine-5-carbonyl-CoA. Catalysed by CoA-ligase (sgcH, K21179).

## Neocarzinostatin naphthoate moiety biosynthesis, malonyl-CoA => 2-hydroxy-5-methyl-1-naphthoate => 2-hydroxy-7-methoxy-5-methyl-1-naphthoyl-CoA (module M00830)
Step 1: Malonyl-CoA => 2-Hydroxy-5-methyl-1-naphthoate. Reaction R11125: Acetyl-CoA + 5 Malonyl-CoA + 2 NADPH + 2 H+ <=> 2-Hydroxy-5-methyl-1-naphthoate + 6 CoA + 5 CO2 + 3 H2O + 2 NADP+ [EC 2.3.1.237]. Catalysed by neocarzinostatin naphthoate synthase (ncsB, K20422).
Step 2: 2-Hydroxy-5-methyl-1-naphthoate => 2,7-Dihydroxy-5-methyl-1-naphthoate. Reaction R10796: 2-Hydroxy-5-methyl-1-naphthoate + 2 Reduced ferredoxin + 2 H+ + Oxygen <=> 2,7-Dihydroxy-5-methyl-1-naphthoate + 2 Oxidized ferredoxin + H2O [EC 1.14.15.31]. Catalysed by 2-hydroxy-5-methyl-1-naphthoate 7-hydroxylase (ncsB3, K20420).
Step 3: 2,7-Dihydroxy-5-methyl-1-naphthoate => 2-Hydroxy-7-methoxy-5-methyl-1-naphthoate. Reaction R10963: S-Adenosyl-L-methionine + 2,7-Dihydroxy-5-methyl-1-naphthoate <=> S-Adenosyl-L-homocysteine + 2-Hydroxy-7-methoxy-5-methyl-1-naphthoate [EC 2.1.1.303]. Catalysed by 2,7-dihydroxy-5-methyl-1-naphthoate 7-O-methyltransferase (ncsB1, K20421).
Step 4: 2-Hydroxy-7-methoxy-5-methyl-1-naphthoate => 2-Hydroxy-7-methoxy-5-methyl-1-naphthoyl-CoA. Reaction R10771: ATP + 2-Hydroxy-7-methoxy-5-methyl-1-naphthoate + CoA <=> AMP + Diphosphate + 2-Hydroxy-7-methoxy-5-methyl-1-naphthoyl-CoA [EC 6.2.1.43]. Catalysed by 2-hydroxy-7-methoxy-5-methyl-1-naphthoate---CoA ligase (ncsB2, K20423).

## C-1027 beta-amino acid moiety biosynthesis, tyrosine => 3-chloro-4,5-dihydroxy-beta-phenylalanyl-PCP (module M00827)
Step 1: Reaction R11366: L-Tyrosine <=> (S)-beta-Tyrosine [EC 5.4.3.6]. Catalysed by MIO-dependent L-tyrosine 2,3-aminomutase (sgcC4, mdpC4, K21181).
Step 2: (S)-beta-Tyrosine => (S)-beta-Tyrosyl-[pcp]. Reaction R11367: ATP + (S)-beta-Tyrosine + Peptidyl-carrier protein <=> AMP + Diphosphate + (S)-beta-Tyrosyl-[pcp] [EC 6.2.1.-]. Catalysed by (S)-beta-tyrosine adenylation enzyme (sgcC1, mdpC1, K21182).
Step 3: (S)-beta-Tyrosyl-[pcp] => (S)-3-Chloro-beta-tyrosyl-[pcp]. Reaction R11368: (S)-beta-Tyrosyl-[pcp] + FADH2 + Cl- + Oxygen + H+ <=> (S)-3-Chloro-beta-tyrosyl-[pcp] + FAD + 2 H2O [EC 1.14.19.-]. Catalysed by FAD-dependent halogenase (cepH, sgcC3, K16431); flavin reductase (sgcE6, mdpE6, K21185).
Step 4: (S)-3-Chloro-beta-tyrosyl-[pcp] => (S)-3-Chloro-4,5-dihydroxy-beta-phenylalanyl-[pcp]. Reaction R10731: (S)-3-Chloro-beta-tyrosyl-[pcp] + FADH2 + Oxygen <=> (S)-3-Chloro-4,5-dihydroxy-beta-phenylalanyl-[pcp] + FAD + H2O [EC 1.14.14.15]. Catalysed by two-component FAD-dependent monooxygenase (sgcC, mdpC, K21184).

## Kedarcidin 2-hydroxynaphthoate moiety biosynthesis, malonyl-CoA => 3,6,8-trihydroxy-2-naphthoate => 3-hydroxy-7,8-dimethoxy-6-isopropoxy-2-naphthoyl-CoA (module M00831)
Step 1: 3,6,8-Trihydroxy-2-naphthoate => 3,6,7,8-Tetrahydroxy-2-naphthoate. Reaction R11387: 3,6,8-Trihydroxy-2-naphthoate + Reduced acceptor + Oxygen <=> 3,6,7,8-Tetrahydroxy-2-naphthoate + Acceptor + H2O [EC 1.14.-.-]. Catalysed by cytochrome P450 monooxygenase (kedN3, K21222).
Step 2: Reaction R11388: 3,6,7,8-Tetrahydroxy-2-naphthoate <=> 3-Hydroxy-6,7,8-trimethoxy-2-naphthoate [EC 2.1.1.-]. Catalysed by O-methyltransferase (kedN1, K21223).
Step 3: Reaction R11389: 3-Hydroxy-6,7,8-trimethoxy-2-naphthoate <=> 3-Hydroxy-7,8-dimethoxy-6-isopropoxy-2-naphthoate. Catalysed by radical SAM C-methyltransferase (kedN5, K21224).
Step 4: 3-Hydroxy-7,8-dimethoxy-6-isopropoxy-2-naphthoate => 3-Hydroxy-7,8-dimethoxy-6-isopropoxy-2-naphthoyl-CoA. Reaction R11390: 3-Hydroxy-7,8-dimethoxy-6-isopropoxy-2-naphthoate + CoA <=> 3-Hydroxy-7,8-dimethoxy-6-isopropoxy-2-naphthoyl-CoA. Catalysed by acyl-CoA synthetase (kedN2, K21225).

## Maduropeptin beta-hydroxy acid moiety biosynthesis, tyrosine => 3-(4-hydroxyphenyl)-3-oxopropanoyl-PCP (module M00828)
Step 1: L-Tyrosine => (S)-beta-Tyrosine. Reaction R11366 (sgcC4), as in step 1 of module M00827.
Step 2: (S)-beta-Tyrosine => (S)-beta-Tyrosyl-[pcp]. Reaction R11367 (sgcC1), as in step 2 of module M00827.
Step 3: Reaction R11369: (S)-beta-Tyrosyl-[pcp] <=> 3-(4-Hydroxyphenyl)-3-oxopropanoyl-[pcp]. Catalysed by PLP-dependent transaminase (mdpC7, K21188).

## 3,6-Dimethylsalicylyl-CoA biosynthesis, malonyl-CoA => 6-methylsalicylate => 3,6-dimethylsalicylyl-CoA (module M00829)
Step 1: Malonyl-CoA => 6-Methylsalicylate. Reaction R07253: Acetyl-CoA + 3 Malonyl-CoA + NADPH + H+ <=> 6-Methylsalicylate + 4 CoA + 3 CO2 + NADP+ + H2O [EC 2.3.1.165]. Catalysed by 6-methylsalicylic acid synthase (ATX, chlB1, K15320).
Step 2: 6-Methylsalicylate => 6-Methylsalicylyl-CoA. Reaction R11370: ATP + 6-Methylsalicylate + CoA <=> AMP + Diphosphate + 6-Methylsalicylyl-CoA [EC 6.2.1.-]. Catalysed by CoA ligase (mdpB2, K21191).
Step 3: 6-Methylsalicylyl-CoA => 3,6-Dimethylsalicylyl-CoA. Reaction R11371: S-Adenosyl-L-methionine + 6-Methylsalicylyl-CoA <=> S-Adenosyl-L-homocysteine + 3,6-Dimethylsalicylyl-CoA [EC 2.1.1.-]. Catalysed by methyltransferase (mdpB1, K21192).

## Kedarcidin 2-aza-3-chloro-beta-tyrosine moiety biosynthesis, azatyrosine => 2-aza-3-chloro-beta-tyrosyl-PCP (module M00832)
Step 1: Reaction R11391: Azatyrosine <=> (R)-2-Aza-beta-tyrosine [EC 5.4.3.-]. Catalysed by MIO-dependent 2-aza-L-tyrosine aminomutase (kedY4, K21227).
Step 2: (R)-2-Aza-beta-tyrosine => (R)-2-Aza-beta-tyrosyl-[pcp]. Reaction R11392: ATP + (R)-2-Aza-beta-tyrosine + Peptidyl-carrier protein <=> AMP + Diphosphate + (R)-2-Aza-beta-tyrosyl-[pcp] [EC 6.2.1.-]. Catalysed by (R)-2-aza-beta-tyrosine adenylation enzyme (kedY1, K21228).
Step 3: (R)-2-Aza-beta-tyrosyl-[pcp] => (R)-2-Aza-3-chloro-beta-tyrosyl-[pcp]. Reaction R11393: (R)-2-Aza-beta-tyrosyl-[pcp] + FADH2 + Cl- + Oxygen + H+ <=> (R)-2-Aza-3-chloro-beta-tyrosyl-[pcp] + FAD + 2 H2O [EC 1.14.19.-]. Catalysed by FAD-dependent halogenase (cepH, sgcC3, K16431); flavin reductase (sgcE6, mdpE6, K21185).

## Further reactions
- Malonyl-CoA => 3-Hydroxyhexadeca-4,6,8,10,12,14-hexaenoyl-[acp]. Reaction R11435: 8 Malonyl-CoA + 7 NADPH + 7 H+ + Acyl-carrier protein <=> 3-Hydroxyhexadeca-4,6,8,10,12,14-hexaenoyl-[acp] + 8 CoA + 8 CO2 + 6 H2O + 7 NADP+. Catalysed by enediyne polyketide synthase (sgcE, mdpE, K15314).
- 3-Hydroxyhexadeca-4,6,8,10,12,14-hexaenoyl-[acp] => 1,3,5,7,9,11,13-Pentadecaheptaene. Reaction R11436: 3-Hydroxyhexadeca-4,6,8,10,12,14-hexaenoyl-[acp] <=> 1,3,5,7,9,11,13-Pentadecaheptaene + CO2 + Acyl-carrier protein. Catalysed by enediyne core biosynthesis thioesterase (sgcE10, mdpE10, K15315).
- Reaction R11429: D-Mannose 1-phosphate <=> NDP-D-mannose. Catalysed by NDP-mannose synthase (ncsC, K21210).
- Reaction R11430: NDP-D-mannose <=> NDP-4-oxo-6-deoxy-D-mannose. Catalysed by NDP-hexose 4,6-dehydratase (ncsC1, K21211).
- Reaction R11431: NDP-4-oxo-6-deoxy-D-mannose <=> NDP-2,6-dideoxy-D-glycero-hex-2-enos-4-ulose. Catalysed by NDP-hexose 2,3-dehydratase (ncsC2, K21212).
- Reaction R11432: NDP-2,6-dideoxy-D-glycero-hex-2-enos-4-ulose <=> NDP-2-amino-4-oxo-2,6-dideoxy-D-galactose. Catalysed by aminotransferase (ncsC3, K21213).
- Reaction R11433: NDP-2-amino-4-oxo-2,6-dideoxy-D-galactose <=> NDP-2-amino-2,6-dideoxy-D-galactose. Catalysed by NDP-hexose 4-ketoreductase (ncsC4, K21214).
- Reaction R11434: NDP-2-amino-2,6-dideoxy-D-galactose <=> NDP-2-methylamino-2,6-dideoxy-D-galactose [EC 2.1.1.-]. Catalysed by N-methyltransferase (ncsC5, K21215).

## Other orthologs on the map
- epoxide hydrolase (sgcF, ncsF2, K21159)
- enediyne biosynthesis protein E2 (sgcE2, ncsE2, K21160)
- enediyne biosynthesis protein E3 (sgcE3, ncsE3, K21161)
- enediyne biosynthesis protein E4 (sgcE4, ncsE4, K21162)
- enediyne biosynthesis protein E5 (sgcE5, ncsE5, K21163)
- enediyne biosynthesis protein E7 (sgcE7, ncsE7, K21164)
- enediyne biosynthesis protein E8 (sgcE8, ncsE8, K21165)
- enediyne biosynthesis protein E9 (sgcE9, ncsE9, K21166)
- enediyne biosynthesis protein E11 (sgcE11, ncsE11, K21167)
- enediyne biosynthesis protein CalE1 (calE1, K21168)
- enediyne biosynthesis protein CalE2 (calE2, K21169)
- enediyne biosynthesis protein CalE3 (calE3, K21170)
- enediyne biosynthesis protein CalE4 (calE4, K21171)
- enediyne biosynthesis protein CalE5 (calE5, K21172)
- methionine gamma-lyase (calE6, K21173)
- enediyne biosynthesis protein CalE9 (calE9, K21174)
- 3-O-acyltransferase (sgcD6, K21180)
- condensation enzyme (sgcC5, mdpC5, K21186)
- glycosyltransferase (sgcA6, K21187) [EC 2.4.1.-]
- O-methyltransferase (mdpC6, K21189) [EC 2.1.1.-]
- dehydrogenase (mdpC8, K21190)
- acetyltransferase/esterase (mdpB3, K21193)
- glycosyltransferase (mdpA6, K21194) [EC 2.4.1.-]
- acyltransferase (ncsB4, K21209)
- glycosyltransferase (ncsC6, K21216) [EC 2.4.1.-]
- iterative type I polyketide synthase KedU38 (kedU38, K21221)
- acyl-CoA N-acyltransferase (kedN4, K21226)
- glycosyltransferase (kedS6, K21229) [EC 2.4.1.-]
- glycosyltransferase (kedS10, K21230) [EC 2.4.1.-]

## Other compounds on the map
- C-1027 Chromophore (C11438)
- Aromatized C-1027 chromophore (C11442)
- dTDP-4-dimethylamino-4,6-dideoxy-5-C-methyl-D-allose (C11447)
- Neocarzinostatin chromophore (C12049)
- Maduropeptin chromophore (C21292)
- Kedarcidin chromophore (C21301)
- dTDP-4-hydroxyamino-4,6-dideoxy-alpha-D-glucose (C21348)
- dTDP-4-deoxy-4-thio-alpha-D-digitoxose (C21349)
- dTDP-3-O-methyl-beta-L-rhamnose (C21350)
- dTDP-4-ethylamino-3-O-methyl-2,4-dideoxy-L-threo-pentopyranose (C21356)
- 3-(2-Chloro-3-hydroxy-4-methoxyphenyl)-3-hydroxypropanoyl-[pcp] (C21361)
- dTDP-madurosamine (C21363)

## Modules
- Neocarzinostatin naphthoate moiety biosynthesis, malonyl-CoA => 2-hydroxy-5-methyl-1-naphthoate => 2-hydroxy-7-methoxy-5-methyl-1-naphthoyl-CoA (M00830)
- 9-membered enediyne core biosynthesis, malonyl-CoA => 3-hydroxyhexadeca-4,6,8,10,12,14-hexaenoyl-ACP => 9-membered enediyne core (M00824)
- 10-membered enediyne core biosynthesis, malonyl-CoA => 3-hydroxyhexadeca-4,6,8,10,12,14-hexaenoyl-ACP => 10-membered enediyne core (M00825)
- C-1027 beta-amino acid moiety biosynthesis, tyrosine => 3-chloro-4,5-dihydroxy-beta-phenylalanyl-PCP (M00827)
- Maduropeptin beta-hydroxy acid moiety biosynthesis, tyrosine => 3-(4-hydroxyphenyl)-3-oxopropanoyl-PCP (M00828)
- 3,6-Dimethylsalicylyl-CoA biosynthesis, malonyl-CoA => 6-methylsalicylate => 3,6-dimethylsalicylyl-CoA (M00829)
- Kedarcidin 2-hydroxynaphthoate moiety biosynthesis, malonyl-CoA => 3,6,8-trihydroxy-2-naphthoate => 3-hydroxy-7,8-dimethoxy-6-isopropoxy-2-naphthoyl-CoA (M00831)
- Kedarcidin 2-aza-3-chloro-beta-tyrosine moiety biosynthesis, azatyrosine => 2-aza-3-chloro-beta-tyrosyl-PCP (M00832)
- Calicheamicin biosynthesis, calicheamicinone => calicheamicin (M00833)
- C-1027 benzoxazolinate moiety biosynthesis, chorismate => benzoxazolinyl-CoA (M00826)
- Calicheamicin orsellinate moiety biosynthesis, malonyl-CoA => orsellinate-ACP => 5-iodo-2,3-dimethoxyorsellinate-ACP (M00834)

## Related pathways
- Phenylalanine, tyrosine and tryptophan biosynthesis (map00400)
- Polyketide sugar unit biosynthesis (map00523)
- Pyruvate metabolism (map00620)

## References
- Liang ZX. Complexity and simplicity in the biosynthesis of enediyne natural products. Nat Prod Rep 27:499-528 (2010) doi:10.1039/b908165h
- Van Lanen SG and Shen B. Biosynthesis of enediyne antitumor antibiotics. Curr Top Med Chem 8:448-59 (2008) doi:10.2174/156802608783955656
- Liu W et al. Biosynthesis of the enediyne antitumor antibiotic C-1027. Science 297:1170-3 (2002) doi:10.1126/science.1072110
- Ahlert J et al. The calicheamicin gene cluster and its iterative type I enediyne PKS. Science 297:1173-6 (2002) doi:10.1126/science.1072105
- Van Lanen SG et al. Characterization of the maduropeptin biosynthetic gene cluster from Actinomadura madurae ATCC 39144 supporting a unifying paradigm for enediyne biosynthesis. J Am Chem Soc 129:13082-94 (2007) doi:10.1021/ja073275o
- Liu W et al. The neocarzinostatin biosynthetic gene cluster from Streptomyces carzinostaticus ATCC 15944 involving two iterative type I polyketide synthases. Chem Biol 12:293-302 (2005) doi:10.1016/j.chembiol.2004.12.013
- Lohman JR et al. Cloning and sequencing of the kedarcidin biosynthetic gene cluster from Streptoalloteichus sp. ATCC 53650 revealing new insights into biosynthesis of the enediyne family of antitumor antibiotics. Mol Biosyst 9:478-91 (2013) doi:10.1039/c3mb25523a
- Horsman GP et al. Iterative type I polyketide synthases for enediyne core biosynthesis. Methods Enzymol 459:97-112 (2009) doi:10.1016/S0076-6879(09)04605-9
- Sun H et al. Products of the iterative polyketide synthases in 9- and 10-membered enediyne biosynthesis. Chem Commun (Camb) 7399-401 (2009) doi:10.1039/b916751j
- Zhang J et al. A phosphopantetheinylating polyketide synthase producing a linear polyene to initiate enediyne antitumor antibiotic biosynthesis. Proc Natl Acad Sci U S A 105:1460-5 (2008) doi:10.1073/pnas.0711625105
- Belecki K et al. Production of octaketide polyenes by the calicheamicin polyketide synthase CalE8: implications for the biosynthesis of enediyne core structures. J Am Chem Soc 131:12564-6 (2009) doi:10.1021/ja904391r
- Kotaka M et al. Structure and catalytic mechanism of the thioesterase CalE7 in enediyne biosynthesis. J Biol Chem 284:15739-49 (2009) doi:10.1074/jbc.M809669200
- Belecki K and Townsend CA. Biochemical determination of enzyme-bound metabolites: preferential accumulation of a programmed octaketide on the enediyne polyketide synthase CalE8. J Am Chem Soc 135:14339-48 (2013) doi:10.1021/ja406697t
- Horsman GP et al. Polyketide synthase chemistry does not direct biosynthetic divergence between 9- and 10-membered enediynes. Proc Natl Acad Sci U S A 107:11331-5 (2010) doi:10.1073/pnas.1003442107
- Chen X et al. Iterative type I polyketide synthases involved in enediyne natural product biosynthesis. IUBMB Life 66:587-95 (2014) doi:10.1002/iub.1316
- Lin S et al. Characterization of the SgcF epoxide hydrolase supporting an (R)-vicinal diol intermediate for enediyne antitumor antibiotic C-1027 biosynthesis. J Am Chem Soc 131:16410-7 (2009) doi:10.1021/ja901242s
- Horsman GP et al. Predictive model for epoxide hydrolase-generated stereochemistry in the biosynthesis of nine-membered enediyne antitumor antibiotics. Biochemistry 52:5217-24 (2013) doi:10.1021/bi400572a
- Lin S et al. Characterization of the epoxide hydrolase NcsF2 from the neocarzinostatin biosynthetic gene cluster. Org Lett 12:3816-9 (2010) doi:10.1021/ol101473t
- Van Lanen SG et al. Biosynthesis of the enediyne antitumor antibiotic C-1027 involves a new branching point in chorismate metabolism. Proc Natl Acad Sci U S A 105:494-9 (2008) doi:10.1073/pnas.0708750105
- Christenson SD et al. Kinetic analysis of the 4-methylideneimidazole-5-one-containing tyrosine aminomutase in enediyne antitumor antibiotic C-1027 biosynthesis. Biochemistry 42:12708-18 (2003) doi:10.1021/bi035223r
- Van Lanen SG et al. Substrate specificity of the adenylation enzyme SgcC1 involved in the biosynthesis of the enediyne antitumor antibiotic C-1027. J Biol Chem 281:29633-40 (2006) doi:10.1074/jbc.M605887200
- Van Lanen SG et al. Biosynthesis of the beta-amino acid moiety of the enediyne antitumor antibiotic C-1027 featuring beta-amino acyl-S-carrier protein intermediates. J Am Chem Soc 127:11594-5 (2005) doi:10.1021/ja052871k
- Lin S et al. Characterization of the two-component, FAD-dependent monooxygenase SgcC that requires carrier protein-tethered substrates for the biosynthesis of the enediyne antitumor antibiotic C-1027. J Am Chem Soc 130:6616-23 (2008) doi:10.1021/ja710601d
- Van Lanen SG et al. Characterization of SgcE6, the flavin reductase component supporting FAD-dependent halogenation and hydroxylation in the biosynthesis of the enediyne antitumor antibiotic C-1027. FEMS Microbiol Lett 300:237-41 (2009) doi:10.1111/j.1574-6968.2009.01802.x
- Lohman JR and Shen B. 4-methylideneimidazole-5-one-containing aminomutases in enediyne biosynthesis. Methods Enzymol 516:299-319 (2012) doi:10.1016/B978-0-12-394291-3.00007-1
- Ling J et al. Enediyne antitumor antibiotic maduropeptin biosynthesis featuring a C-methyltransferase that acts on a CoA-tethered aromatic substrate. J Am Chem Soc 132:12534-6 (2010) doi:10.1021/ja1050814
- Huang SX et al. A new member of the 4-methylideneimidazole-5-one-containing aminomutase family from the enediyne kedarcidin biosynthetic pathway. Proc Natl Acad Sci U S A 110:8069-74 (2013) doi:10.1073/pnas.1304733110
- McCoy JG et al. Structural characterization of CalO2: a putative orsellinic acid P450 oxidase in the calicheamicin biosynthetic pathway. Proteins 74:50-60 (2009) doi:10.1002/prot.22131
- Singh S et al. Characterization of the calicheamicin orsellinate C2-O-methyltransferase CalO6. Chembiochem 15:1418-21 (2014) doi:10.1002/cbic.201402119
- Chang A et al. Structural characterization of CalO1: a putative orsellinic acid methyltransferase in the calicheamicin-biosynthetic pathway. Acta Crystallogr D Biol Crystallogr 67:197-203 (2011) doi:10.1107/S090744491100360X
- PubMed ids linked to this entry: 12183628, 12183629, 14580219, 15797213, 16104723, 16887797, 17918933, 18182490, 18223152, 18397168, 18426211, 18561189, 19357082, 19362637, 19689130, 19817865, 19856960, 20024241, 20336235, 20534556, 20704329, 20718468, 21358050, 23034235, 23360970, 23633564, 23844627, 24041368, 24978950, 25278375
